ZNF253: pathway-derived functional interactions
Reactome functional interaction network. Organism: Homo sapiens.

ZNF253 is acted on by [expression control] NFYA, NFYB.